SBML model, repository matthiaskoenig/sbmlutils: DetailedModel.ode (part 1 of 2)

XPP model
This model was converted from XPP ode format to SBML using sbmlutils-0.1.5a6.
########################################################################## # Detailed Model of Mammalian Circadian Clock # Generated: 11-Sep-2012 20:26:23 # Generated by Jae Kyoung Kim and Daniel Forger by using SBtoolbox2. # This file can be used by XPPAUT for simulation and # bifurcation analysis. ##########################################################################
######################################################## # DIFFERENTIAL EQUATIONS ########################################################
#Since XPP does not distinguish GR and Gr, Gr is changed to Grn
GR'=-(unbin*GR)+bin*(1-G-GR)*(x01011+x02011) G'=-(unbin*G)+bin*(1-G-GR)*x00011 GrR'=-(unbinr*GrR)+binr*(1-Grn-GrR)*(x01011+x02011) Grn'=-(unbinr*Grn)+binr*(1-Grn-GrR)*x00011 GcR'=-(unbinc*GcR)+binc*(1-Gc-GcR)*(x01011+x02011) Gc'=-(unbinc*Gc)+binc*(1-Gc-GcR)*x00011 GBR'=-(unbinrev*GBR)+binrev*GB*(revn+revng+revngp+revnp) GB'=unbinrev*GBR-binrev*GB*(revn+revng+revngp+revnp) GBRb'=-(unbinrevb*GBRb)+binrevb*GBb*(revn+revng+revngp+revnp) GBb'=unbinrevb*GBRb-binrevb*GBb*(revn+revng+revngp+revnp) MnPo'=trPo*G-tmc*MnPo-umPo*MnPo McPo'=-(umPo*McPo)+tmc*MnPo MnPt'=trPt*G-tmc*MnPt-umPt*MnPt McPt'=-(umPt*McPt)+tmc*MnPt MnRt'=trRt*Gc-tmc*MnRt-umRt*MnRt McRt'=-(umRt*McRt)+tmc*MnRt MnRev'=-(tmcrev*MnRev)-umRev*MnRev+trRev*Grn*x00011 McRev'=-(umRev*McRev)+tmcrev*MnRev MnRo'=trRo*G*GB-tmc*MnRo-umRo*MnRo McRo'=-(umRo*McRo)+tmc*MnRo MnB'=trB*GBb-tmc*MnB-umB*MnB McB'=-(umB*McB)+tmc*MnB MnNp'=trNp*GB-tmc*MnNp-umNp*MnNp McNp'=-(umNp*McNp)+tmc*MnNp B'=-(ub*B)+uncbin*BC-cbin*B*Cl+tlb*McB Cl'=tlc+uncbin*BC-uc*Cl-cbin*B*Cl+tlnp*McNp BC'=-(phos*BC)-ubc*BC-uncbin*BC+cbin*B*Cl cyrev'=-((nlrev+urev)*cyrev)+dg*cyrevg+tlrev*McRev+nerev*revn-ag*cyrev*x00200 revn'=nlrev*cyrev+(-nerev-urev)*revn+dg*revng-ag*Nf*revn*x00210 cyrevg'=-(cyrevg*(dg+nlrev+urev+gto))+nerev*revng+ag*cyrev*x00200 revng'=nlrev*cyrevg-(dg+nerev+urev+gto)*revng+ag*Nf*revn*x00210 cyrevgp'=-((dg+nlrev+uprev)*cyrevgp)+cyrevg*gto+nerev*revngp revngp'=nlrev*cyrevgp+gto*revng-(dg+nerev+uprev)*revngp cyrevp'=dg*cyrevgp-(nlrev+uprev)*cyrevp+nerev*revnp revnp'=nlrev*cyrevp+dg*revngp-(nerev+uprev)*revnp gto'=trgto*G*GB-ugto*gto x00001'=phos*BC-nlbc*x00001-ubc*x00001 x00011'=nlbc*x00001-ubc*x00011+uro*x01011-cbbin*Nf*x00011*(x01010+x02010)+urt*x02011+uncbbin*(x01011+x02011)+upu*(x50011+x50111+x50211+x50311)+up*(x20011+x20111+x40011+x40111+x40211+x40311+x60011+x60111+x60211+x60311)-bbin*Nf*x00011*(x20010+x20110+x21010+x21110+x22010+x22110+x40010+x40110+x40210+x40310+x41010+x41110+x41210+x41310+x42010+x42110+x42210+x42310+x50010+x50110+x50210+x50310+x51010+x51110+x51210+x51310+x52010+x52110+x52210+x52310+x60010+x60110+x60210+x60310+x61010+x61110+x61210+x61310+x62010+x62110+x62210+x62310)+unbbin*(x20011+x20111+x21011+x21111+x22011+x22111+x40011+x40111+x40211+x40311+x41011+x41111+x41211+x41311+x42011+x42111+x42211+x42311+x50011+x50111+x50211+x50311+x51011+x51111+x51211+x51311+x52011+x52111+x52211+x52311+x60011+x60111+x60211+x60311+x61011+x61111+x61211+x61311+x62011+x62111+x62211+x62311) x00100'=lne*x00110+upu*(x10100+x30100+x30300+x50100+x50300)+up*(x20100+x40100+x40300+x60100+x60300)-ac*x00100*(x10000+x20000+x21000+x22000+x30000+x40000+x41000+x42000+x50000+x51000+x52000+x60000+x61000+x62000)+dc*(x10100+x20100+x21100+x22100+x30100+x40100+x41100+x42100+x50100+x51100+x52100+x60100+x61100+x62100)-ac*x00100*(x30200+x40200+x41200+x42200+x50200+x51200+x52200+x60200+x61200+x62200)+dc*(x30300+x40300+x41300+x42300+x50300+x51300+x52300+x60300+x61300+x62300) x00110'=-(lne*x00110)+upu*(x50110+x50111+x50310+x50311)+up*(x20110+x20111+x40110+x40111+x40310+x40311+x60110+x60111+x60310+x60311)-ac*Nf*x00110*(x20010+x21010+x22010+x40010+x41010+x42010+x50010+x51010+x52010+x60010+x61010+x62010)-ac*Nf*x00110*(x20011+x21011+x22011+x40011+x41011+x42011+x50011+x51011+x52011+x60011+x61011+x62011)+dc*(x20110+x21110+x22110+x40110+x41110+x42110+x50110+x51110+x52110+x60110+x61110+x62110)+dc*(x20111+x21111+x22111+x40111+x41111+x42111+x50111+x51111+x52111+x60111+x61111+x62111)-ac*Nf*x00110*(x40210+x41210+x42210+x50210+x51210+x52210+x60210+x61210+x62210)-ac*Nf*x00110*(x40211+x41211+x42211+x50211+x51211+x52211+x60211+x61211+x62211)+dc*(x40310+x41310+x42310+x50310+x51310+x52310+x60310+x61310+x62310)+dc*(x40311+x41311+x42311+x50311+x51311+x52311+x60311+x61311+x62311) x00200'=dg*cyrevg+urev*cyrevg+dg*cyrevgp+uprev*cyrevgp-ag*cyrev*x00200+lne*x00210+upu*(x30200+x30300+x50200+x50300)+up*(x40200+x40300+x60200+x60300)-agp*x00200*(x30000+x30100+x40000+x40100+x41000+x41100+x42000+x42100+x50000+x50100+x51000+x51100+x52000+x52100+x60000+x60100+x61000+x61100+x62000+x62100)+dg*(x30200+x30300+x40200+x40300+x41200+x41300+x42200+x42300+x50200+x50300+x51200+x51300+x52200+x52300+x60200+x60300+x61200+x61300+x62200+x62300) x00210'=dg*revng+urev*revng+dg*revngp+uprev*revngp-lne*x00210-ag*Nf*revn*x00210+upu*(x50210+x50211+x50310+x50311)+up*(x40210+x40211+x40310+x40311+x60210+x60211+x60310+x60311)-agp*Nf*x00210*(x40010+x40011+x40110+x40111+x41010+x41011+x41110+x41111+x42010+x42011+x42110+x42111+x50010+x50011+x50110+x50111+x51010+x51011+x51110+x51111+x52010+x52011+x52110+x52111+x60010+x60011+x60110+x60111+x61010+x61011+x61110+x61111+x62010+x62011+x62110+x62111)+dg*(x40210+x40211+x40310+x40311+x41210+x41211+x41310+x41311+x42210+x42211+x42310+x42311+x50210+x50211+x50310+x50311+x51210+x51211+x51310+x51311+x52210+x52211+x52310+x52311+x60210+x60211+x60310+x60311+x61210+x61211+x61310+x61311+x62210+x62211+x62310+x62311) x01000'=tlr*McRo-uro*x01000-ar*x01000*(x20000+x20100+x40000+x40100+x40200+x40300+x50000+x50100+x50200+x50300+x60000+x60100+x60200+x60300)+dr*(x21000+x21100+x41000+x41100+x41200+x41300+x51000+x51100+x51200+x51300+x61000+x61100+x61200+x61300) x01010'=-(uro*x01010)-cbbin*Nf*x00011*x01010+uncbbin*x01011-ar*Nf*x01010*(x20010+x20110+x40010+x40110+x40210+x40310+x50010+x50110+x50210+x50310+x60010+x60110+x60210+x60310)-ar*Nf*x01010*(x20011+x20111+x40011+x40111+x40211+x40311+x50011+x50111+x50211+x50311+x60011+x60111+x60211+x60311)+dr*(x21010+x21110+x41010+x41110+x41210+x41310+x51010+x51110+x51210+x51310+x61010+x61110+x61210+x61310)+dr*(x21011+x21111+x41011+x41111+x41211+x41311+x51011+x51111+x51211+x51311+x61011+x61111+x61211+x61311) x01011'=cbbin*Nf*x00011*x01010-uncbbin*x01011-uro*x01011-ar*Nf*x01011*(x20010+x20110+x40010+x40110+x40210+x40310+x50010+x50110+x50210+x50310+x60010+x60110+x60210+x60310)+dr*(x21011+x21111+x41011+x41111+x41211+x41311+x51011+x51111+x51211+x51311+x61011+x61111+x61211+x61311) x02000'=tlr*McRt-urt*x02000-ar*x02000*(x20000+x20100+x40000+x40100+x40200+x40300+x50000+x50100+x50200+x50300+x60000+x60100+x60200+x60300)+dr*(x22000+x22100+x42000+x42100+x42200+x42300+x52000+x52100+x52200+x52300+x62000+x62100+x62200+x62300) x02010'=-(urt*x02010)-cbbin*Nf*x00011*x02010+uncbbin*x02011-ar*Nf*x02010*(x20010+x20110+x40010+x40110+x40210+x40310+x50010+x50110+x50210+x50310+x60010+x60110+x60210+x60310)-ar*Nf*x02010*(x20011+x20111+x40011+x40111+x40211+x40311+x50011+x50111+x50211+x50311+x60011+x60111+x60211+x60311)+dr*(x22010+x22110+x42010+x42110+x42210+x42310+x52010+x52110+x52210+x52310+x62010+x62110+x62210+x62310)+dr*(x22011+x22111+x42011+x42111+x42211+x42311+x52011+x52111+x52211+x52311+x62011+x62111+x62211+x62311) x02011'=cbbin*Nf*x00011*x02010-uncbbin*x02011-urt*x02011-ar*Nf*x02011*(x20010+x20110+x40010+x40110+x40210+x40310+x50010+x50110+x50210+x50310+x60010+x60110+x60210+x60310)+dr*(x22011+x22111+x42011+x42111+x42211+x42311+x52011+x52111+x52211+x52311+x62011+x62111+x62211+x62311) x10000'=tlp*McPo-upu*x10000-ac*x00100*x10000+dc*x10100 x10100'=ac*x00100*x10000-dc*x10100-hoo*x10100-upu*x10100 x20000'=-(nl*x20000)-up*x20000-ac*x00100*x20000-ar*(x01000+x02000)*x20000+ne*x20010+dc*x20100+dr*(x21000+x22000) x20010'=nl*x20000-ne*x20010-up*x20010-bbin*Nf*x00011*x20010-ac*Nf*x00110*x20010-ar*Nf*(x01010+x02010)*x20010-ar*Nf*(x01011+x02011)*x20010+ubc*x20011+unbbin*x20011+dc*x20110+dr*(x21010+x22010)+dr*(x21011+x22011) x20011'=bbin*Nf*x00011*x20010-ubc*x20011-unbbin*x20011-up*x20011-ac*Nf*x00110*x20011-ar*Nf*(x01010+x02010)*x20011+dc*x20111+dr*(x21011+x22011) x20100'=hoo*x10100+ac*x00100*x20000-dc*x20100-nl*x20100-up*x20100-ar*(x01000+x02000)*x20100+ne*x20110+dr*(x21100+x22100) x20110'=ac*Nf*x00110*x20010+nl*x20100-dc*x20110-ne*x20110-up*x20110-bbin*Nf*x00011*x20110-ar*Nf*(x01010+x02010)*x20110-ar*Nf*(x01011+x02011)*x20110+ubc*x20111+unbbin*x20111+dr*(x21110+x22110)+dr*(x21111+x22111) x20111'=ac*Nf*x00110*x20011+bbin*Nf*x00011*x20110-dc*x20111-ubc*x20111-unbbin*x20111-up*x20111-ar*Nf*(x01010+x02010)*x20111+dr*(x21111+x22111) x21000'=ar*x01000*x20000-dr*x21000-nl*x21000-ac*x00100*x21000+ne*x21010+dc*x21100 x21010'=ar*Nf*x01010*x20010+nl*x21000-dr*x21010-ne*x21010-bbin*Nf*x00011*x21010-ac*Nf*x00110*x21010+unbbin*x21011+dc*x21110 x21011'=ar*Nf*x01011*x20010+ar*Nf*x01010*x20011+bbin*Nf*x00011*x21010-2*dr*x21011-unbbin*x21011-ac*Nf*x00110*x21011+dc*x21111 x21100'=ar*x01000*x20100+ac*x00100*x21000-dc*x21100-dr*x21100-nl*x2


Rules and equations
- d(GR)/dt = -unbin * GR + bin * (1 - G - GR) * (x01011 + x02011)
- d(G)/dt = -unbin * G + bin * (1 - G - GR) * x00011
- d(GrR)/dt = -unbinr * GrR + binr * (1 - Grn - GrR) * (x01011 + x02011)
- d(Grn)/dt = -unbinr * Grn + binr * (1 - Grn - GrR) * x00011
- d(GcR)/dt = -unbinc * GcR + binc * (1 - Gc - GcR) * (x01011 + x02011)
- d(Gc)/dt = -unbinc * Gc + binc * (1 - Gc - GcR) * x00011
- d(GBR)/dt = -unbinrev * GBR + binrev * GB * (revn + revng + revngp + revnp)
- d(GB)/dt = unbinrev * GBR - binrev * GB * (revn + revng + revngp + revnp)
- d(GBRb)/dt = -unbinrevb * GBRb + binrevb * GBb * (revn + revng + revngp + revnp)
- d(GBb)/dt = unbinrevb * GBRb - binrevb * GBb * (revn + revng + revngp + revnp)
- d(MnPo)/dt = trPo * G - tmc * MnPo - umPo * MnPo
- d(McPo)/dt = -umPo * McPo + tmc * MnPo
- d(MnPt)/dt = trPt * G - tmc * MnPt - umPt * MnPt
- d(McPt)/dt = -umPt * McPt + tmc * MnPt
- d(MnRt)/dt = trRt * Gc - tmc * MnRt - umRt * MnRt
- d(McRt)/dt = -umRt * McRt + tmc * MnRt
- d(MnRev)/dt = -tmcrev * MnRev - umRev * MnRev + trRev * Grn * x00011
- d(McRev)/dt = -umRev * McRev + tmcrev * MnRev
- d(MnRo)/dt = trRo * G * GB - tmc * MnRo - umRo * MnRo
- d(McRo)/dt = -umRo * McRo + tmc * MnRo
- d(MnB)/dt = trB * GBb - tmc * MnB - umB * MnB
- d(McB)/dt = -umB * McB + tmc * MnB
- d(MnNp)/dt = trNp * GB - tmc * MnNp - umNp * MnNp
- d(McNp)/dt = -umNp * McNp + tmc * MnNp
- d(B)/dt = -ub * B + uncbin * BC - cbin * B * Cl + tlb * McB
- d(Cl)/dt = tlc + uncbin * BC - uc * Cl - cbin * B * Cl + tlnp * McNp
- d(BC)/dt = -phos * BC - ubc * BC - uncbin * BC + cbin * B * Cl
- d(cyrev)/dt = -(nlrev + urev) * cyrev + dg * cyrevg + tlrev * McRev + nerev * revn - ag * cyrev * x00200
- d(revn)/dt = nlrev * cyrev + (-nerev - urev) * revn + dg * revng - ag * Nf * revn * x00210
- d(cyrevg)/dt = -cyrevg * (dg + nlrev + urev + gto) + nerev * revng + ag * cyrev * x00200
- d(revng)/dt = nlrev * cyrevg - (dg + nerev + urev + gto) * revng + ag * Nf * revn * x00210
- d(cyrevgp)/dt = -(dg + nlrev + uprev) * cyrevgp + cyrevg * gto + nerev * revngp
- d(revngp)/dt = nlrev * cyrevgp + gto * revng - (dg + nerev + uprev) * revngp
- d(cyrevp)/dt = dg * cyrevgp - (nlrev + uprev) * cyrevp + nerev * revnp
- d(revnp)/dt = nlrev * cyrevp + dg * revngp - (nerev + uprev) * revnp
- d(gto)/dt = trgto * G * GB - ugto * gto
- d(x00001)/dt = phos * BC - nlbc * x00001 - ubc * x00001
- d(x00011)/dt = nlbc * x00001 - ubc * x00011 + uro * x01011 - cbbin * Nf * x00011 * (x01010 + x02010) + urt * x02011 + uncbbin * (x01011 + x02011) + upu * (x50011 + x50111 + x50211 + x50311) + up * (x20011 + x20111 + x40011 + x40111 + x40211 + x40311 + x60011 + x60111 + x60211 + x60311) - bbin * Nf * x00011 * (x20010 + x20110 + x21010 + x21110 + x22010 + x22110 + x40010 + x40110 + x40210 + x40310 + x41010 + x41110 + x41210 + x41310 + x42010 + x42110 + x42210 + x42310 + x50010 + x50110 + x50210 + x50310 + x51010 + x51110 + x51210 + x51310 + x52010 + x52110 + x52210 + x52310 + x60010 + x60110 + x60210 + x60310 + x61010 + x61110 + x61210 + x61310 + x62010 + x62110 + x62210 + x62310) + unbbin * (x20011 + x20111 + x21011 + x21111 + x22011 + x22111 + x40011 + x40111 + x40211 + x40311 + x41011 + x41111 + x41211 + x41311 + x42011 + x42111 + x42211 + x42311 + x50011 + x50111 + x50211 + x50311 + x51011 + x51111 + x51211 + x51311 + x52011 + x52111 + x52211 + x52311 + x60011 + x60111 + x60211 + x60311 + x61011 + x61111 + x61211 + x61311 + x62011 + x62111 + x62211 + x62311)
- d(x00100)/dt = lne * x00110 + upu * (x10100 + x30100 + x30300 + x50100 + x50300) + up * (x20100 + x40100 + x40300 + x60100 + x60300) - ac * x00100 * (x10000 + x20000 + x21000 + x22000 + x30000 + x40000 + x41000 + x42000 + x50000 + x51000 + x52000 + x60000 + x61000 + x62000) + dc * (x10100 + x20100 + x21100 + x22100 + x30100 + x40100 + x41100 + x42100 + x50100 + x51100 + x52100 + x60100 + x61100 + x62100) - ac * x00100 * (x30200 + x40200 + x41200 + x42200 + x50200 + x51200 + x52200 + x60200 + x61200 + x62200) + dc * (x30300 + x40300 + x41300 + x42300 + x50300 + x51300 + x52300 + x60300 + x61300 + x62300)
- d(x00110)/dt = -lne * x00110 + upu * (x50110 + x50111 + x50310 + x50311) + up * (x20110 + x20111 + x40110 + x40111 + x40310 + x40311 + x60110 + x60111 + x60310 + x60311) - ac * Nf * x00110 * (x20010 + x21010 + x22010 + x40010 + x41010 + x42010 + x50010 + x51010 + x52010 + x60010 + x61010 + x62010) - ac * Nf * x00110 * (x20011 + x21011 + x22011 + x40011 + x41011 + x42011 + x50011 + x51011 + x52011 + x60011 + x61011 + x62011) + dc * (x20110 + x21110 + x22110 + x40110 + x41110 + x42110 + x50110 + x51110 + x52110 + x60110 + x61110 + x62110) + dc * (x20111 + x21111 + x22111 + x40111 + x41111 + x42111 + x50111 + x51111 + x52111 + x60111 + x61111 + x62111) - ac * Nf * x00110 * (x40210 + x41210 + x42210 + x50210 + x51210 + x52210 + x60210 + x61210 + x62210) - ac * Nf * x00110 * (x40211 + x41211 + x42211 + x50211 + x51211 + x52211 + x60211 + x61211 + x62211) + dc * (x40310 + x41310 + x42310 + x50310 + x51310 + x52310 + x60310 + x61310 + x62310) + dc * (x40311 + x41311 + x42311 + x50311 + x51311 + x52311 + x60311 + x61311 + x62311)
- d(x00200)/dt = dg * cyrevg + urev * cyrevg + dg * cyrevgp + uprev * cyrevgp - ag * cyrev * x00200 + lne * x00210 + upu * (x30200 + x30300 + x50200 + x50300) + up * (x40200 + x40300 + x60200 + x60300) - agp * x00200 * (x30000 + x30100 + x40000 + x40100 + x41000 + x41100 + x42000 + x42100 + x50000 + x50100 + x51000 + x51100 + x52000 + x52100 + x60000 + x60100 + x61000 + x61100 + x62000 + x62100) + dg * (x30200 + x30300 + x40200 + x40300 + x41200 + x41300 + x42200 + x42300 + x50200 + x50300 + x51200 + x51300 + x52200 + x52300 + x60200 + x60300 + x61200 + x61300 + x62200 + x62300)
- d(x00210)/dt = dg * revng + urev * revng + dg * revngp + uprev * revngp - lne * x00210 - ag * Nf * revn * x00210 + upu * (x50210 + x50211 + x50310 + x50311) + up * (x40210 + x40211 + x40310 + x40311 + x60210 + x60211 + x60310 + x60311) - agp * Nf * x00210 * (x40010 + x40011 + x40110 + x40111 + x41010 + x41011 + x41110 + x41111 + x42010 + x42011 + x42110 + x42111 + x50010 + x50011 + x50110 + x50111 + x51010 + x51011 + x51110 + x51111 + x52010 + x52011 + x52110 + x52111 + x60010 + x60011 + x60110 + x60111 + x61010 + x61011 + x61110 + x61111 + x62010 + x62011 + x62110 + x62111) + dg * (x40210 + x40211 + x40310 + x40311 + x41210 + x41211 + x41310 + x41311 + x42210 + x42211 + x42310 + x42311 + x50210 + x50211 + x50310 + x50311 + x51210 + x51211 + x51310 + x51311 + x52210 + x52211 + x52310 + x52311 + x60210 + x60211 + x60310 + x60311 + x61210 + x61211 + x61310 + x61311 + x62210 + x62211 + x62310 + x62311)
- d(x01000)/dt = tlr * McRo - uro * x01000 - ar * x01000 * (x20000 + x20100 + x40000 + x40100 + x40200 + x40300 + x50000 + x50100 + x50200 + x50300 + x60000 + x60100 + x60200 + x60300) + dr * (x21000 + x21100 + x41000 + x41100 + x41200 + x41300 + x51000 + x51100 + x51200 + x51300 + x61000 + x61100 + x61200 + x61300)
- d(x01010)/dt = -uro * x01010 - cbbin * Nf * x00011 * x01010 + uncbbin * x01011 - ar * Nf * x01010 * (x20010 + x20110 + x40010 + x40110 + x40210 + x40310 + x50010 + x50110 + x50210 + x50310 + x60010 + x60110 + x60210 + x60310) - ar * Nf * x01010 * (x20011 + x20111 + x40011 + x40111 + x40211 + x40311 + x50011 + x50111 + x50211 + x50311 + x60011 + x60111 + x60211 + x60311) + dr * (x21010 + x21110 + x41010 + x41110 + x41210 + x41310 + x51010 + x51110 + x51210 + x51310 + x61010 + x61110 + x61210 + x61310) + dr * (x21011 + x21111 + x41011 + x41111 + x41211 + x41311 + x51011 + x51111 + x51211 + x51311 + x61011 + x61111 + x61211 + x61311)
- d(x01011)/dt = cbbin * Nf * x00011 * x01010 - uncbbin * x01011 - uro * x01011 - ar * Nf * x01011 * (x20010 + x20110 + x40010 + x40110 + x40210 + x40310 + x50010 + x50110 + x50210 + x50310 + x60010 + x60110 + x60210 + x60310) + dr * (x21011 + x21111 + x41011 + x41111 + x41211 + x41311 + x51011 + x51111 + x51211 + x51311 + x61011 + x61111 + x61211 + x61311)
- d(x02000)/dt = tlr * McRt - urt * x02000 - ar * x02000 * (x20000 + x20100 + x40000 + x40100 + x40200 + x40300 + x50000 + x50100 + x50200 + x50300 + x60000 + x60100 + x60200 + x60300) + dr * (x22000 + x22100 + x42000 + x42100 + x42200 + x42300 + x52000 + x52100 + x52200 + x52300 + x62000 + x62100 + x62200 + x62300)
- d(x02010)/dt = -urt * x02010 - cbbin * Nf * x00011 * x02010 + uncbbin * x02011 - ar * Nf * x02010 * (x20010 + x20110 + x40010 + x40110 + x40210 + x40310 + x50010 + x50110 + x50210 + x50310 + x60010 + x60110 + x60210 + x60310) - ar * Nf * x02010 * (x20011 + x20111 + x40011 + x40111 + x40211 + x40311 + x50011 + x50111 + x50211 + x50311 + x60011 + x60111 + x60211 + x60311) + dr * (x22010 + x22110 + x42010 + x42110 + x42210 + x42310 + x52010 + x52110 + x52210 + x52310 + x62010 + x62110 + x62210 + x62310) + dr * (x22011 + x22111 + x42011 + x42111 + x42211 + x42311 + x52011 + x52111 + x52211 + x52311 + x62011 + x62111 + x62211 + x62311)
- d(x02011)/dt = cbbin * Nf * x00011 * x02010 - uncbbin * x02011 - urt * x02011 - ar * Nf * x02011 * (x20010 + x20110 + x40010 + x40110 + x40210 + x40310 + x50010 + x50110 + x50210 + x50310 + x60010 + x60110 + x60210 + x60310) + dr * (x22011 + x22111 + x42011 + x42111 + x42211 + x42311 + x52011 + x52111 + x52211 + x52311 + x62011 + x62111 + x62211 + x62311)
- d(x10000)/dt = tlp * McPo - upu * x10000 - ac * x00100 * x10000 + dc * x10100
- d(x10100)/dt = ac * x00100 * x10000 - dc * x10100 - hoo * x10100 - upu * x10100
- d(x20000)/dt = -nl * x20000 - up * x20000 - ac * x00100 * x20000 - ar * (x01000 + x02000) * x20000 + ne * x20010 + dc * x20100 + dr * (x21000 + x22000)
- d(x20010)/dt = nl * x20000 - ne * x20010 - up * x20010 - bbin * Nf * x00011 * x20010 - ac * Nf * x00110 * x20010 - ar * Nf * (x01010 + x02010) * x20010 - ar * Nf * (x01011 + x02011) * x20010 + ubc * x20011 + unbbin * x20011 + dc * x20110 + dr * (x21010 + x22010) + dr * (x21011 + x22011)
- d(x20011)/dt = bbin * Nf * x00011 * x20010 - ubc * x20011 - unbbin * x20011 - up * x20011 - ac * Nf * x00110 * x20011 - ar * Nf * (x01010 + x02010) * x20011 + dc * x20111 + dr * (x21011 + x22011)
- d(x20100)/dt = hoo * x10100 + ac * x00100 * x20000 - dc * x20100 - nl * x20100 - up * x20100 - ar * (x01000 + x02000) * x20100 + ne * x20110 + dr * (x21100 + x22100)
- d(x20110)/dt = ac * Nf * x00110 * x20010 + nl * x20100 - dc * x20110 - ne * x20110 - up * x20110 - bbin * Nf * x00011 * x20110 - ar * Nf * (x01010 + x02010) * x20110 - ar * Nf * (x01011 + x02011) * x20110 + ubc * x20111 + unbbin * x20111 + dr * (x21110 + x22110) + dr * (x21111 + x22111)
- d(x20111)/dt = ac * Nf * x00110 * x20011 + bbin * Nf * x00011 * x20110 - dc * x20111 - ubc * x20111 - unbbin * x20111 - up * x20111 - ar * Nf * (x01010 + x02010) * x20111 + dr * (x21111 + x22111)
- d(x21000)/dt = ar * x01000 * x20000 - dr * x21000 - nl * x21000 - ac * x00100 * x21000 + ne * x21010 + dc * x21100
- d(x21010)/dt = ar * Nf * x01010 * x20010 + nl * x21000 - dr * x21010 - ne * x21010 - bbin * Nf * x00011 * x21010 - ac * Nf * x00110 * x21010 + unbbin * x21011 + dc * x21110
- d(x21011)/dt = ar * Nf * x01011 * x20010 + ar * Nf * x01010 * x20011 + bbin * Nf * x00011 * x21010 - 2 * dr * x21011 - unbbin * x21011 - ac * Nf * x00110 * x21011 + dc * x21111
- d(x21100)/dt = ar * x01000 * x20100 + ac * x00100 * x21000 - dc * x21100 - dr * x21100 - nl * x21100 + ne * x21110
- d(x21110)/dt = ar * Nf * x01010 * x20110 + ac * Nf * x00110 * x21010 + nl * x21100 - dc * x21110 - dr * x21110 - ne * x21110 - bbin * Nf * x00011 * x21110 + unbbin * x21111
- d(x21111)/dt = ar * Nf * x01011 * x20110 + ar * Nf * x01010 * x20111 + ac * Nf * x00110 * x21011 + bbin * Nf * x00011 * x21110 - dc * x21111 - 2 * dr * x21111 - unbbin * x21111
- d(x22000)/dt = ar * x02000 * x20000 - dr * x22000 - nl * x22000 - ac * x00100 * x22000 + ne * x22010 + dc * x22100
- d(x22010)/dt = ar * Nf * x02010 * x20010 + nl * x22000 - dr * x22010 - ne * x22010 - bbin * Nf * x00011 * x22010 - ac * Nf * x00110 * x22010 + unbbin * x22011 + dc * x22110
- d(x22011)/dt = ar * Nf * x02011 * x20010 + ar * Nf * x02010 * x20011 + bbin * Nf * x00011 * x22010 - 2 * dr * x22011 - unbbin * x22011 - ac * Nf * x00110 * x22011 + dc * x22111
- d(x22100)/dt = ar * x02000 * x20100 + ac * x00100 * x22000 - dc * x22100 - dr * x22100 - nl * x22100 + ne * x22110
- d(x22110)/dt = ar * Nf * x02010 * x20110 + ac * Nf * x00110 * x22010 + nl * x22100 - dc * x22110 - dr * x22110 - ne * x22110 - bbin * Nf * x00011 * x22110 + unbbin * x22111
- d(x22111)/dt = ar * Nf * x02011 * x20110 + ar * Nf * x02010 * x20111 + ac * Nf * x00110 * x22011 + bbin * Nf * x00011 * x22110 - dc * x22111 - 2 * dr * x22111 - unbbin * x22111
- d(x30000)/dt = tlp * McPt - upu * x30000 - ac * x00100 * x30000 - agp * x00200 * x30000 + dc * x30100 + dg * x30200
- d(x30100)/dt = ac * x00100 * x30000 - dc * x30100 - hto * x30100 - upu * x30100 - agp * x00200 * x30100 + dg * x30300
- d(x30200)/dt = agp * x00200 * x30000 - dg * x30200 - upu * x30200 - gto * x30200 - ac * x00100 * x30200 + dc * x30300
- d(x30300)/dt = agp * x00200 * x30100 + ac * x00100 * x30200 - dc * x30300 - dg * x30300 - hto * x30300 - upu * x30300 - gto * x30300
- d(x40000)/dt = -nl * x40000 - up * x40000 - ac * x00100 * x40000 - agp * x00200 * x40000 - ar * (x01000 + x02000) * x40000 + ne * x40010 + dc * x40100 + dg * x40200 + dr * (x41000 + x42000)
- d(x40010)/dt = nl * x40000 - ne * x40010 - up * x40010 - bbin * Nf * x00011 * x40010 - ac * Nf * x00110 * x40010 - agp * Nf * x00210 * x40010 - ar * Nf * (x01010 + x02010) * x40010 - ar * Nf * (x01011 + x02011) * x40010 + ubc * x40011 + unbbin * x40011 + dc * x40110 + dg * x40210 + dr * (x41010 + x42010) + dr * (x41011 + x42011)
- d(x40011)/dt = bbin * Nf * x00011 * x40010 - ubc * x40011 - unbbin * x40011 - up * x40011 - ac * Nf * x00110 * x40011 - agp * Nf * x00210 * x40011 - ar * Nf * (x01010 + x02010) * x40011 + dc * x40111 + dg * x40211 + dr * (x41011 + x42011)
- d(x40100)/dt = hto * x30100 + ac * x00100 * x40000 - dc * x40100 - nl * x40100 - up * x40100 - agp * x00200 * x40100 - ar * (x01000 + x02000) * x40100 + ne * x40110 + dg * x40300 + dr * (x41100 + x42100)
- d(x40110)/dt = ac * Nf * x00110 * x40010 + nl * x40100 - dc * x40110 - ne * x40110 - up * x40110 - bbin * Nf * x00011 * x40110 - agp * Nf * x00210 * x40110 - ar * Nf * (x01010 + x02010) * x40110 - ar * Nf * (x01011 + x02011) * x40110 + ubc * x40111 + unbbin * x40111 + dg * x40310 + dr * (x41110 + x42110) + dr * (x41111 + x42111)
- d(x40111)/dt = ac * Nf * x00110 * x40011 + bbin * Nf * x00011 * x40110 - dc * x40111 - ubc * x40111 - unbbin * x40111 - up * x40111 - agp * Nf * x00210 * x40111 - ar * Nf * (x01010 + x02010) * x40111 + dg * x40311 + dr * (x41111 + x42111)
- d(x40200)/dt = agp * x00200 * x40000 - dg * x40200 - nl * x40200 - up * x40200 - gto * x40200 - ac * x00100 * x40200 - ar * (x01000 + x02000) * x40200 + ne * x40210 + dc * x40300 + dr * (x41200 + x42200)
- d(x40210)/dt = agp * Nf * x00210 * x40010 + nl * x40200 - dg * x40210 - ne * x40210 - up * x40210 - gto * x40210 - bbin * Nf * x00011 * x40210 - ac * Nf * x00110 * x40210 - ar * Nf * (x01010 + x02010) * x40210 - ar * Nf * (x01011 + x02011) * x40210 + ubc * x40211 + unbbin * x40211 + dc * x40310 + dr * (x41210 + x42210) + dr * (x41211 + x42211)
- d(x40211)/dt = agp * Nf * x00210 * x40011 + bbin * Nf * x00011 * x40210 - dg * x40211 - ubc * x40211 - unbbin * x40211 - up * x40211 - gto * x40211 - ac * Nf * x00110 * x40211 - ar * Nf * (x01010 + x02010) * x40211 + dc * x40311 + dr * (x41211 + x42211)
- d(x40300)/dt = hto * x30300 + agp * x00200 * x40100 + ac * x00100 * x40200 - dc * x40300 - dg * x40300 - nl * x40300 - up * x40300 - gto * x40300 - ar * (x01000 + x02000) * x40300 + ne * x40310 + dr * (x41300 + x42300)
- d(x40310)/dt = agp * Nf * x00210 * x40110 + ac * Nf * x00110 * x40210 + nl * x40300 - dc * x40310 - dg * x40310 - ne * x40310 - up * x40310 - gto * x40310 - bbin * Nf * x00011 * x40310 - ar * Nf * (x01010 + x02010) * x40310 - ar * Nf * (x01011 + x02011) * x40310 + ubc * x40311 + unbbin * x40311 + dr * (x41310 + x42310) + dr * (x41311 + x42311)
- d(x40311)/dt = agp * Nf * x00210 * x40111 + ac * Nf * x00110 * x40211 + bbin * Nf * x00011 * x40310 - dc * x40311 - dg * x40311 - ubc * x40311 - unbbin * x40311 - up * x40311 - gto * x40311 - ar * Nf * (x01010 + x02010) * x40311 + dr * (x41311 + x42311)
- d(x41000)/dt = ar * x01000 * x40000 - dr * x41000 - nl * x41000 - ac * x00100 * x41000 - agp * x00200 * x41000 + ne * x41010 + dc * x41100 + dg * x41200
- d(x41010)/dt = ar * Nf * x01010 * x40010 + nl * x41000 - dr * x41010 - ne * x41010 - bbin * Nf * x00011 * x41010 - ac * Nf * x00110 * x41010 - agp * Nf * x00210 * x41010 + unbbin * x41011 + dc * x41110 + dg * x41210
- d(x41011)/dt = ar * Nf * x01011 * x40010 + ar * Nf * x01010 * x40011 + bbin * Nf * x00011 * x41010 - 2 * dr * x41011 - unbbin * x41011 - ac * Nf * x00110 * x41011 - agp * Nf * x00210 * x41011 + dc * x41111 + dg * x41211
- d(x41100)/dt = ar * x01000 * x40100 + ac * x00100 * x41000 - dc * x41100 - dr * x41100 - nl * x41100 - agp * x00200 * x41100 + ne * x41110 + dg * x41300
- d(x41110)/dt = ar * Nf * x01010 * x40110 + ac * Nf * x00110 * x41010 + nl * x41100 - dc * x41110 - dr * x41110 - ne * x41110 - bbin * Nf * x00011 * x41110 - agp * Nf * x00210 * x41110 + unbbin * x41111 + dg * x41310
- d(x41111)/dt = ar * Nf * x01011 * x40110 + ar * Nf * x01010 * x40111 + ac * Nf * x00110 * x41011 + bbin * Nf * x00011 * x41110 - dc * x41111 - 2 * dr * x41111 - unbbin * x41111 - agp * Nf * x00210 * x41111 + dg * x41311
- d(x41200)/dt = ar * x01000 * x40200 + agp * x00200 * x41000 - dg * x41200 - dr * x41200 - nl * x41200 - gto * x41200 - ac * x00100 * x41200 + ne * x41210 + dc * x41300
- d(x41210)/dt = ar * Nf * x01010 * x40210 + agp * Nf * x00210 * x41010 + nl * x41200 - dg * x41210 - dr * x41210 - ne * x41210 - gto * x41210 - bbin * Nf * x00011 * x41210 - ac * Nf * x00110 * x41210 + unbbin * x41211 + dc * x41310
- d(x41211)/dt = ar * Nf * x01011 * x40210 + ar * Nf * x01010 * x40211 + agp * Nf * x00210 * x41011 + bbin * Nf * x00011 * x41210 - dg * x41211 - 2 * dr * x41211 - unbbin * x41211 - gto * x41211 - ac * Nf * x00110 * x41211 + dc * x41311
- d(x41300)/dt = ar * x01000 * x40300 + agp * x00200 * x41100 + ac * x00100 * x41200 - dc * x41300 - dg * x41300 - dr * x41300 - nl * x41300 - gto * x41300 + ne * x41310
- d(x41310)/dt = ar * Nf * x01010 * x40310 + agp * Nf * x00210 * x41110 + ac * Nf * x00110 * x41210 + nl * x41300 - dc * x41310 - dg * x41310 - dr * x41310 - ne * x41310 - gto * x41310 - bbin * Nf * x00011 * x41310 + unbbin * x41311
- d(x41311)/dt = ar * Nf * x01011 * x40310 + ar * Nf * x01010 * x40311 + agp * Nf * x00210 * x41111 + ac * Nf * x00110 * x41211 + bbin * Nf * x00011 * x41310 - dc * x41311 - dg * x41311 - 2 * dr * x41311 - unbbin * x41311 - gto * x41311
- d(x42000)/dt = ar * x02000 * x40000 - dr * x42000 - nl * x42000 - ac * x00100 * x42000 - agp * x00200 * x42000 + ne * x42010 + dc * x42100 + dg * x42200
- d(x42010)/dt = ar * Nf * x02010 * x40010 + nl * x42000 - dr * x42010 - ne * x42010 - bbin * Nf * x00011 * x42010 - ac * Nf * x00110 * x42010 - agp * Nf * x00210 * x42010 + unbbin * x42011 + dc * x42110 + dg * x42210
- d(x42011)/dt = ar * Nf * x02011 * x40010 + ar * Nf * x02010 * x40011 + bbin * Nf * x00011 * x42010 - 2 * dr * x42011 - unbbin * x42011 - ac * Nf * x00110 * x42011 - agp * Nf * x00210 * x42011 + dc * x42111 + dg * x42211
- d(x42100)/dt = ar * x02000 * x40100 + ac * x00100 * x42000 - dc * x42100 - dr * x42100 - nl * x42100 - agp * x00200 * x42100 + ne * x42110 + dg * x42300
- d(x42110)/dt = ar * Nf * x02010 * x40110 + ac * Nf * x00110 * x42010 + nl * x42100 - dc * x42110 - dr * x42110 - ne * x42110 - bbin * Nf * x00011 * x42110 - agp * Nf * x00210 * x42110 + unbbin * x42111 + dg * x42310
- d(x42111)/dt = ar * Nf * x02011 * x40110 + ar * Nf * x02010 * x40111 + ac * Nf * x00110 * x42011 + bbin * Nf * x00011 * x42110 - dc * x42111 - 2 * dr * x42111 - unbbin * x42111 - agp * Nf * x00210 * x42111 + dg * x42311
- d(x42200)/dt = ar * x02000 * x40200 + agp * x00200 * x42000 - dg * x42200 - dr * x42200 - nl * x42200 - gto * x42200 - ac * x00100 * x42200 + ne * x42210 + dc * x42300
- d(x42210)/dt = ar * Nf * x02010 * x40210 + agp * Nf * x00210 * x42010 + nl * x42200 - dg * x42210 - dr * x42210 - ne * x42210 - gto * x42210 - bbin * Nf * x00011 * x42210 - ac * Nf * x00110 * x42210 + unbbin * x42211 + dc * x42310
- d(x42211)/dt = ar * Nf * x02011 * x40210 + ar * Nf * x02010 * x40211 + agp * Nf * x00210 * x42011 + bbin * Nf * x00011 * x42210 - dg * x42211 - 2 * dr * x42211 - unbbin * x42211 - gto * x42211 - ac * Nf * x00110 * x42211 + dc * x42311
- d(x42300)/dt = ar * x02000 * x40300 + agp * x00200 * x42100 + ac * x00100 * x42200 - dc * x42300 - dg * x42300 - dr * x42300 - nl * x42300 - gto * x42300 + ne * x42310
- d(x42310)/dt = ar * Nf * x02010 * x40310 + agp * Nf * x00210 * x42110 + ac * Nf * x00110 * x42210 + nl * x42300 - dc * x42310 - dg * x42310 - dr * x42310 - ne * x42310 - gto * x42310 - bbin * Nf * x00011 * x42310 + unbbin * x42311
- d(x42311)/dt = ar * Nf * x02011 * x40310 + ar * Nf * x02010 * x40311 + agp * Nf * x00210 * x42111 + ac * Nf * x00110 * x42211 + bbin * Nf * x00011 * x42310 - dc * x42311 - dg * x42311 - 2 * dr * x42311 - unbbin * x42311 - gto * x42311